MNXR192764: tRNA N6-(3-methylbut-2-en-1-yl)-2-(methylsulfanyl)adenosine37,donor:oxygen 4-oxidoreductase (trans-hydroxylating)

Reaction: Reduced acceptor (MNXM1102419) + 2-Methylthio-N6-dimethylallyladenine in tRNA (MNXM147734) + O2 (MNXM735438) = N6-[(2E)-4-Hydroxy-3-methylbut-2-en-1-yl]-2-(methylsulfanyl)adenine in tRNA (MNXM1133130) + Acceptor (MNXM8975) + H2O (WATER)
Not balanced or not checked.
Compounds:
- Reduced acceptor (MNXM1102419; keggC:C00030)
- 2-Methylthio-N6-dimethylallyladenine in tRNA (MNXM147734; keggC:C20753), C26H40N5O19P3S*2, charge 0, SMILES [*][C@@H]1O[C@H](COP(=O)(O)O[C@H]2[C@@H](O)[C@H](N3C=NC4=C(NCC=C(C)C)N=C(SC)N=C43)O[C@@H]2COP(=O)(O)O[C@H]2[C@@H](O)[C@H]([*])O[C@@H]2COP(=O)(O)O)[C@@H](O)[C@H]1O
- O2 (MNXM735438; chebi:15379), O2, charge 0, SMILES O=O
- N6-[(2E)-4-Hydroxy-3-methylbut-2-en-1-yl]-2-(methylsulfanyl)adenine in tRNA (MNXM1133130; keggC:C22324), C26H40N5O20P3S*2, charge 0, SMILES [*][C@@H]1O[C@H](COP(=O)(O)O[C@H]2[C@@H](O)[C@H](N3C=NC4=C(NC/C=C(/C)CO)N=C(SC)N=C43)O[C@@H]2COP(=O)(O)O[C@H]2[C@@H](O)[C@H]([*])O[C@@H]2COP(=O)(O)O)[C@@H](O)[C@H]1O
- Acceptor (MNXM8975; keggC:C00028)
- H2O (WATER; mnx:WATER), H2O, charge 0, SMILES [H]O[H]
EC numbers: 1.14.99.69 (tRNA 2-(methylsulfanyl)-N(6)-isopentenyladenosine(37) hydroxylase)

The same reaction in each source database:
- KEGG R12676 (tRNA N6-(3-methylbut-2-en-1-yl)-2-(methylsulfanyl)adenosine37,donor:oxygen 4-oxidoreductase (trans-hydroxylating)): 2-Methylthio-N6-dimethylallyladenine in tRNA + Reduced acceptor + Oxygen <=> N6-[(2E)-4-Hydroxy-3-methylbut-2-en-1-yl]-2-(methylsulfanyl)adenine in tRNA + Acceptor + H2O
